One lipid class (a kind of Monoacylmonoalkylglycerophosphoglycerol), from SwissLipids.
SMILES: *OCC(COP(OCC(CO)O)(=O)[O-])OC(*)=O

Together, these records describe 1-O-alkyl-2-acyl-glycero-3-phosphoglycerol.